Compound: Chorionic gonadotropin
KEGG compound C18185

Properties
Sequence: (A chain) Ala Pro Asp Val Gln Asp Cys Pro Glu Cys Thr Leu Gln Glu Asn Pro Phe Phe Ser Gln Pro Gly Ala Pro Ile Leu Gln Cys Met Gly Cys Cys Phe Ser Arg Ala Tyr Pro Thr Pro Leu Arg Ser Lys Lys Thr Met Leu Val Gln Lys Asn Val Thr Ser Glu Ser Thr Cys Cys Val Ala Lys Ser Tyr Asn Arg Val Thr Val Met Gly Gly Phe Lys Val Glu Asn His Thr Ala Cys His Cys Ser Thr Cys Tyr Tyr His Lys Ser (B chain) Ser Lys Glu Pro Leu Arg Pro Arg Cys Arg Pro Ile Asn Ala Thr Leu Ala Val Glu Lys Glu Gly Cys Pro Val Cys Ile Thr Val Asn Thr Thr Ile Cys Ala Gly Tyr Cys Pro Thr Met Thr Arg Val Leu Gln Gly Val Leu Pro Ala Leu Pro Gln Val Val Cys Asn Tyr Arg Asp Val Arg Phe Glu Ser Ile Arg Leu Pro Gly Cys Pro Arg Gly Val Asn Pro Val Val Ser Tyr Ala Val Ala Leu Ser Cys Gln Cys Ala Leu Cys Arg Arg Ser Thr Thr Asp Cys Gly Gly Pro Lys Asp His Pro Leu Thr Cys Asp Asp Pro Arg Phe Gln Asp Ser Ser Ser Ser Lys Ala Pro Pro Pro Ser Leu Pro Ser Pro Ser Arg Leu Pro Gly Pro Ser Asp Thr Pro Ile Leu Pro Gln
Type: Peptide
Organism: Homo sapiens

Classification
Compounds with biological roles > Hormones and transmitters > Peptide hormones > Chorionic gonadotropin
Bioactive peptides > Gonadal peptides > Placental peptide

Comment
Same as: D06457

Cross-references
CAS: 9002-61-3
PubChem: 96024401
ChEBI: 81570
